EC 3.2.1.114: mannosyl-oligosaccharide 1,3-1,6-alpha-mannosidase (BRENDA) (part 4 of 5)

Protein in Mus musculus: studied in [Moremen 1985, Foster 1995, Moremen 2002, Akama 2006a, Akama 2006b]; Man2a1 (P27046) [Moremen 1991b, Suzuki 2018]
Natural substrates and products in Mus musculus: Man II catalyzes the final hydrolytic step in the N-glycan maturation pathway acting as the committed step in the conversion of high mannose to complex type structures [Moremen 1991b]; involved in trimming reactions in N-glycan maturation in the Golgi complex [Moremen 2002]; MII and alpha-mannosidase IIx function in N-glycan processing in a similar manner [Akama 2006b]
Substrates and products in Mus musculus: 4-methylumbelliferyl alpha-D-mannoside + H2O -> 4-methylumbelliferone + alpha-D-mannose [Moremen 1985, Moremen 1991b]; domain structure [Moremen 1991b]; D-Manalpha(1-6)(Manalpha(1-3))Manalpha(1-6)(GlcNAcbeta(1-2)Manalpha(1-3))Manbeta(1-4)GlcNAcbeta(1-4)GlcNAc + H2O -> D-Manalpha(1-6)(GlcNAcbeta(1-2)Manalpha(1-3))Manbeta(1-4)GlcNAcbeta(1-4)GlcNAc + alpha-D-mannose [Moremen 2002]; GlcNAc(Man)5GlcNAc2 + H2O -> GlcNAc(Man)3GlcNAc2 + D-mannose [Akama 2006a]; GlcNAc(Man)5GlcNAc2 + H2O -> GlcNAc(Man)3GlcNAc2 + D-mannose (alpha-mannosidase IIx protein) [Akama 2006b]; MII and alpha-mannosidase IIx function in N-glycan processing in a similar manner. Alpha-mannosidase IIx shows no reactivity to high-mannose-type carbohydrates [Akama 2006b]
Inhibitors (-) in Mus musculus: swainsonine [Moremen 1991b, Moremen 2002]; 1,4-Dideoxy-1,4-imino-D-mannitol [Moremen 2002]
Function in Mus musculus: malfunction (alpha-mannosidase II deficiency has a minimal effect on N-glycan maturation in most cell types due to the compensation by alpha-mannosidase IIx, ablation of alpha-MII impairs the maturation of N-glycans in intestinal epithelial cells. alpha-mannosidase II (DELTA intestinal epithelial cell) mice are less susceptible to dextran sulfate sodium-induced colitis compared with control littermates. Neutrophil infiltration in the colonic mucosa is attenuated in alpha-mannosidase II (DELTA intestinal epithelial cell) mice. Gene expression levels of neutrophil-attracting chemokines are downregulated in the colonic tissue) [Suzuki 2018]; physiological function (the enzyme plays a crucial, but not exclusive, role in the maturation of N-glycans. Intestinal epithelial cell alpha-mannosidase II promotes intestinal inflammation by facilitating chemokine expression) [Suzuki 2018]
Localisation in Mus musculus: Golgi apparatus [Moremen 1985, Moremen 2002]; Golgi membrane (type II transmembrane protein with short cytoplasmic tail, single transmembrane domain and large C-terminal catalytic domain) [Moremen 1991b]; membrane (type II transmembrane protein with short cytoplasmic tail, single transmembrane domain and large hydrophilic C-terminal domain) [Foster 1995]
Source tissue in Mus musculus: liver [Moremen 1985, Moremen 2002]; NIH-3T3 cell (BALB/clone A31) [Moremen 1985]; NIH-3T3 cell [Moremen 1991b]; embryo [Akama 2006a, Akama 2006b]; intestinal epithelium (cells selectively express alpha-mannosidase II, with minimal expression of its isozyme, alpha-mannosidase IIx) [Suzuki 2018]; intestine (epithelium) [Suzuki 2018]
Post-translational modification in Mus musculus: glycoprotein (addition of asparagine-linked oligosaccharides, not O-glycosylated) [Moremen 1985]; lipoprotein ([3H]palmitate can be incorporated into enzyme, glycosylation is not required for fatty acid attachment) [Moremen 1985]; study of posttanslational modifications, sulfate is attached to N-linked oligosaccharide, no proteolytic modification [Moremen 1985]; phosphoprotein [Moremen 1985]; glycoprotein [Moremen 1991b]
Variants in Mus musculus: mutants without GlcNAc(Man)5(GlcNAc)2 activity, Golgi mannosidase II-null mice phenotype [Moremen 2002]; MII/alpha-mannosidase IIx double knockout mice synthesize no complex-type N-glycans [Akama 2006a]; MII/alpha-mannosidase IIx double knockout mice, completely lack complex-type N-glycans, some double-nulls die between embryonic days 15.5 and 18.5, but most survive until shortly after birth and die of respiratory failure. Alpha-mannosidase IIx-null mice are mainly complex-type and also contain high-mannose-type but not significant levels of hybrid-type N-glycans. In contrast, MII-null embryos show high levels of hybrid-type N-glycans and reduced levels of complex-type N-glycans [Akama 2006b]
Subunits in Mus musculus: x * 124000, intact subunit, SDS-PAGE [Moremen 1985]; x * 131000, predicted from the amino acid sequence [Moremen 1991b]
Molecular weight in Mus musculus: 124000 Da (x * 124000, intact subunit, SDS-PAGE) [Moremen 1985]; 131000 Da (x * 131000, predicted from the amino acid sequence) [Moremen 1991b]
pH optimum in Mus musculus: 5.5 (endogenous enzyme in 3T3 cells and recombinant enzyme expressed in COS cells) [Moremen 1991b]
Temperature optimum in Mus musculus: 37 °C (assay at) [Moremen 1985]
Cloning in Mus musculus: full-length cDNA is cloned and sequenced, 8-12fold overexpression in COS cells [Moremen 1991b]; pcDNA-HSH-MX expression vector encoding the soluble alpha-mannosidase IIx, transfection into Cos-1 cells [Akama 2006a]; cDNA fragments encoding full-length enzymes subcloned into the pcDNA3.1 mammalian expression vector. cDNA fragments encoding soluble forms of enzymes subcloned into pcDNA-HSH. Full-length alpha-mannosidase IIx expressed in MII/alpha-mannosidase IIx double-null fibroblasts. Soluble recombinant alpha-mannosidase IIx expressed in COS cells [Akama 2006b]
Purification in Mus musculus: soluble alpha-mannosidase IIx protein purified by a nickel affinity column [Akama 2006a]
Application in Mus musculus: medicine (enzyme deficiency causes congenital dyserythropoietic anemia with splenomegaly and various additional abnormalities and complications) [Moremen 2002]; medicine (alpha-mannosidase IIx is an isozyme of MII. Either MII or alpha-mannosidase IIx can biochemically compensate for the deficiency of the other in vivo, and either of two is required for late embryonic and early postnatal development) [Akama 2006b]; medicine (single nucleotide polymorphisms in MAN2A1 may be a genetic factor for inflammatory bowel disease) [Suzuki 2018]
Names used in Mus musculus: Golgi mannosidase IIx (close homolog to Golgi mannosidase II with different substrate specificity) [Moremen 2002]; member of glycosyl hydrolase family 38 [Moremen 2002]; alpha-mannosidase II [Akama 2006a, Akama 2006b, Suzuki 2018]; alpha-mannosidase IIx [Akama 2006a, Akama 2006b]; MII [Akama 2006a, Akama 2006b]; alpha-MII [Suzuki 2018]; MAN2A1 [Suzuki 2018]

Protein in Ginkgo biloba: studied in [Woo 2004, Woo 2005]
Natural substrates and products in Ginkgo biloba: Co2+ regulates the substrate specificity, overview [Woo 2005]
Substrates and products in Ginkgo biloba: 4-nitrophenyl-alpha-D-mannoside + H2O -> 4-nitrophenol + alpha-D-mannose [Woo 2004, Woo 2005]; Manalpha(1-3)Manalpha(1-6)(Manalpha(1-3))Manbeta(1-4)GlcNAcbeta(1-4)GlcNAc-pyridylaminoside + H2O -> Manalpha(1-6)(Manalpha(1-3))Manbeta(1-4)GlcNAcbeta(1-4)GlcNAc-pyridylaminoside + alpha-D-mannose [Woo 2004, Woo 2005]; Manalpha(1-3)Manbeta(1-4)GlcNAcbeta(1-4)GlcNAc-pyridylaminoside + H2O -> Manbeta(1-4)GlcNAcbeta(1-4)GlcNAc-pyridylaminoside + alpha-D-mannose [Woo 2004, Woo 2005]; Manalpha(1-6)(Manalpha(1-3))Manalpha(1-6)(Manalpha(1-3))Manbeta(1-4)GlcNAcbeta(1-4)GlcNAc-pyridylaminoside + H2O -> Manalpha(1-3)Manalpha(1-6)(Manalpha(1-3))Manbeta(1-4)GlcNAcbeta(1-4)GlcNAc-pyridylaminoside + alpha-D-mannose [Woo 2004, Woo 2005]; Manalpha(1-6)(Manalpha(1-3))Manbeta(1-4)GlcNAcbeta(1-4)GlcNAc-pyridylaminoside + H2O -> Manalpha(1-3)Manbeta(1-4)GlcNAcbeta(1-4)GlcNAc-pyridylaminoside + alpha-D-mannose [Woo 2004, Woo 2005]; substrate specificity, overview [Woo 2004]; in vitro hydrolysis of high-mannose type N-glycans, removal of terminal alpha-1,2-mannose residues, substrate specificity and isomeric substrate/product structures, overview [Woo 2005]
Metals and ions in Ginkgo biloba: Ca2+ (7% activation at 1 mM) [Woo 2004]; Co2+ (120% activation at 1 mM, not essential) [Woo 2004]; Fe2+ (14% activation at 1 mM) [Woo 2004]; the enzyme is not affected by Mn2+ [Woo 2004]; Co2+ (activates, responsible for regulation of substrate specificity) [Woo 2005]
Inhibitors (-) in Ginkgo biloba: 1-deoxymannojirimycin (complete inhibition at 0.5 mM) [Woo 2004]; Cu2+ (complete inhibition at 1 mM) [Woo 2004]; EDTA (26% inhibition at 1 mM) [Woo 2004]; kifunensine (complete inhibition at 0.5 mM) [Woo 2004]; Zn2+ (9% inhibition at 1 mM) [Woo 2004]
Specific activity in Ginkgo biloba: 5.4 µmol/min/mg (purified native enzyme) [Woo 2004]
Source tissue in Ginkgo biloba: seed [Woo 2004, Woo 2005]
Post-translational modification in Ginkgo biloba: glycoprotein (N-glycosylation, the sugar chain of the enzyme is recognized by concanavalin A, no digestion by endoglycosidase H, glycan type is deduced as GlcNAc2Man3Xyl1Fuc1GlcNAc2, bianntenary plant complex type N-glycans) [Woo 2004]
Subunits in Ginkgo biloba: trimer (3 * 120000, SDS-PAGE) [Woo 2004]; x * 120000, SDS-PAGE [Woo 2005]
Molecular weight in Ginkgo biloba: 120000 Da (3 * 120000, SDS-PAGE) [Woo 2004]; 340000 Da (gel filtration) [Woo 2004]; 120000 Da (x * 120000, SDS-PAGE) [Woo 2005]
pH optimum in Ginkgo biloba: 5 [Woo 2004, Woo 2005]
Temperature optimum in Ginkgo biloba: 37 °C (assay at) [Woo 2004, Woo 2005]
Temperature range in Ginkgo biloba: 4-8.5 °C (low activity at neutral pH) [Woo 2004]
Purification in Ginkgo biloba: native enzyme 600fold from mature seeds to homogeneity by ammonium sulfate fractionation, ion exchange and hydrophobic interaction chromatography, and gel filtration, and another 2 steps of ion exchange chromatography and gel filtration [Woo 2004]; native enzyme from mature seeds to homogeneity by ammonium sulfate fractionation, ion exchange and hydrophobic interaction chromatography, and gel filtration [Woo 2005]

Protein in Oryctolagus cuniculus: studied in [Forsee 1989]
Substrates and products in Oryctolagus cuniculus: high mannose chains of thyroglobulin and phytohemagglutinin-P + H2O -> ? + D-mannose (thyroglobulin: 70% of alpha1,2-mannose residues accessible) [Forsee 1989]; Manalpha(1-6)(Manalpha(1-3))Manalpha(1-6)(Manalpha(1-3))Manbeta(1-4)GlcNAcbeta(1-4)GlcNAc + H2O -> (Man)4(GlcNAc)2 + (Man)3(GlcNAc)2 + D-mannose (i.e. Manalpha(1-2)Manalpha(1-2)Manalpha(1-3) (Manalpha(1-6))ManbetaGlcNAc-betaGlcNAc) [Forsee 1989]; methyl-2-O-alpha-D-mannopyranosyl-alpha-D-mannopyranoside + H2O -> ? + D-mannose [Forsee 1989]; ovalbumin glycopeptide + H2O -> ? + D-mannose (glycopeptide IV) [Forsee 1989]
Metals and ions in Oryctolagus cuniculus: Ca2+ (activation) [Forsee 1989]
Inhibitors (-) in Oryctolagus cuniculus: 1-deoxymannojirimycin [Forsee 1989]; BAPTA (i.e. 1,2-bis(2-aminophenoxy) ethane N,N,N',N'-tetraacetic acid) [Forsee 1989]; Co2+ [Forsee 1989]; EDTA (Ca2+ restores) [Forsee 1989]; EGTA (ethylene glycol-bis(beta-aminoethylether)-N,N,N',N'-tetraacetic acid) [Forsee 1989]; Mn2+ [Forsee 1989]; no inhibition by Mg2+ [Forsee 1989]; PCMB (Ca2+ protects) [Forsee 1989]; phosphatidylinositol (CaCl2 or NaCl restores) [Forsee 1989]; Zn2+ [Forsee 1989]
KM in Oryctolagus cuniculus: 0.55 mM for glycoprotein IV from ovalbumin (pH 6.0) [Forsee 1989]
Localisation in Oryctolagus cuniculus: membrane [Forsee 1989]; microsome [Forsee 1989]
Source tissue in Oryctolagus cuniculus: liver [Forsee 1989]
Post-translational modification in Oryctolagus cuniculus: glycoprotein [Forsee 1989]
Subunits in Oryctolagus cuniculus: monomer (1 * 52000, SDS-PAGE, under reducing and non-reducing conditions) [Forsee 1989]
Molecular weight in Oryctolagus cuniculus: amino acid composition [Forsee 1989]; 40000 Da (gel filtration) [Forsee 1989]; 49200 Da (sedimentation analysis) [Forsee 1989]; 52000 Da (1 * 52000, SDS-PAGE, under reducing and non-reducing conditions) [Forsee 1989]
pH optimum in Oryctolagus cuniculus: 5-6 (in the presence of 10 mM CaCl2) [Forsee 1989]
Temperature optimum in Oryctolagus cuniculus: 37 °C (assay at) [Forsee 1989]
pH stability in Oryctolagus cuniculus: 5 (above, stable) [Forsee 1989]
Storage in Oryctolagus cuniculus: -20°C, in 10 mM HEPES/NaOH, pH 7.5, 2 mM MgCl2, 0.1% Nonidet-P40, 0.2 M NaCl, less than 10% loss of activity within 3 months [Forsee 1989]

Protein in Streptococcus pyogenes M1 GAS: SPy_1604 (Q99YP5) (gene M1 GAS SF370) [Suits 2010]
Reaction and mechanism in Streptococcus pyogenes M1 GAS: Man5GlcNAc3-[protein] + 2 H2O = Man3GlcNAc3-[protein] + 2 alpha-D-mannopyranose (reaction mechanism via glycosyl-enzyme intermediate, overview) [Suits 2010]
Natural substrates and products in Streptococcus pyogenes M1 GAS: high mannose N-glycan + H2O -> ? [Suits 2010]; higher eukaryotic GH38 alpha-mannosides play a key role in the modification and diversification of hybrid N-glycans, processes with strong cellular links to cancer and autoimmune disease [Suits 2010]
Substrates and products in Streptococcus pyogenes M1 GAS: 2,4-dinitrophenyl alpha-D-mannopyranoside + H2O -> 2,4-dinitrophenol + alpha-D-mannopyranose [Suits 2010]; 3-O-alpha-D-mannopyranosyl-alpha-D-mannopyranose + H2O -> alpha-D-mannopyranose (the enzyme is only active with the alpha-1,3-linked disaccharide) [Suits 2010]; 4-methylumbelliferyl alpha-D-mannopyranoside + H2O -> 4-methylumbelliferol + alpha-D-mannopyranose [Suits 2010]; 4-nitrophenyl alpha-D-mannopyranoside + H2O -> 4-nitrophenol + alpha-D-mannopyranose [Suits 2010]; SpGH38 is an alpha-mannosidase with specificity for alpha-1,3 mannosidic linkages, active site structure, overview [Suits 2010]
Metals and ions in Streptococcus pyogenes M1 GAS: Zn2+ (involved in catalysis) [Suits 2010]
Inhibitors (-) in Streptococcus pyogenes M1 GAS: swainsonine (binding structure, overview) [Suits 2010]
Ki in Streptococcus pyogenes M1 GAS: 0.018 mM for swainsonine [Suits 2010]
KM in Streptococcus pyogenes M1 GAS: 3.6 mM for 4-methylumbelliferyl alpha-D-mannopyranoside (pH 6.8, 37°C, recombinant enzyme) [Suits 2010]; 27 mM for 3-O-alpha-D-mannopyranosyl-alpha-D-mannopyranose (pH 6.8, 37°C, recombinant enzyme) [Suits 2010]
kcat in Streptococcus pyogenes M1 GAS: 0.03 s-1 for 4-methylumbelliferyl alpha-D-mannopyranoside (pH 6.8, 37°C, recombinant enzyme) [Suits 2010]; 6.4 s-1 for 3-O-alpha-D-mannopyranosyl-alpha-D-mannopyranose (pH 6.8, 37°C, recombinant enzyme) [Suits 2010]
Localisation in Streptococcus pyogenes M1 GAS: intracellular (SpGH38 may be intracellular, absence of any classical signal peptide) [Suits 2010]
Subunits in Streptococcus pyogenes M1 GAS: structure comparisons, overview [Suits 2010]
pH optimum in Streptococcus pyogenes M1 GAS: 6.8 (assay at) [Suits 2010]
Temperature optimum in Streptococcus pyogenes M1 GAS: 37 °C (assay at) [Suits 2010]
Crystal structure in Streptococcus pyogenes M1 GAS: purified recombinent enzyme free or in complex with the inhibitor swainsonine, sitting drop vapour diffusion method, mixing of 12 mg/ml protein in 100 mM Tris, pH 8.5, 1.5 M (NH4)2SO4 and 12% v/v glycerol, with reservoir solution, containing 3% v/v glycerol, 54% v/v Tacsimate, pH 7.0, and 2% v/v PEG 6000, also acting as the cryo-protectant, crystals of the swainsonine complex form are obtained by soaking SpGH38 crystals for ,16 h in mother liquor supplemented with 2 mM swainsonine, X-ray diffraction structure determination and analysis at 1.9 A and 2.6 A resolution, respectively [Suits 2010]
Cloning in Streptococcus pyogenes M1 GAS: gene M1 GAS SF370, DNA and amino acid sequence determination and analysis, cloning of the coding sequence for SpGH38 residues 1-901, overexpression as 3C protease cleavable N-terminal His6-tagged enzyme in Escherichia coli strain BL21(DE3) [Suits 2010]
Purification in Streptococcus pyogenes M1 GAS: recombinant His6-tagged enzyme from Escherichia coli strain BL21(DE3) by nickel affinity chromatography and gel filtration [Suits 2010]
Names used in Streptococcus pyogenes M1 GAS: alpha-1,3 mannosidase [Suits 2010]; alpha-mannosidase [Suits 2010]; GH38 alpha-mannosidase II [Suits 2010]; GH38 enzyme [Suits 2010]; the enzyme belongs to the family GH38 of alpha-mannosidases [Suits 2010]; SpGH38 [Suits 2010]

Protein in Arabidopsis thaliana: GMII (Q9LFR0) [Strasser 2006]
Natural substrates and products in Arabidopsis thaliana: Manalpha(1-6)(Manalpha(1-3))Manalpha(1-6)(GlcNAcbeta(1-2)Manalpha(1-3))Manbeta(1-4)GlcNAcbeta(1-4)GlcNAc-1-Asn + H2O -> Manalpha(1-6)(GlcNAcbeta(1-2)Manalpha(1-3))Manbeta(1-4)GlcNAcbeta(1-4)GlcNAc-1-Asn + alpha-D-mannose (physiological substrate, conversion by sequential removal of two alpha1,6-linked and alpha1,3-linked mannose residues from the alpha-1,6-branch of the substrate) [Strasser 2006]; Golgi alpha-mannosidase II is a key enzyme in the formation of complex N-glycans in plants [Strasser 2006]
Substrates and products in Arabidopsis thaliana: 4-nitrophenyl alpha-D-mannoside + H2O -> 4-nitrophenol + alpha-D-mannose [Strasser 2006]; Manalpha(1-6)(Manalpha(1-3))Manalpha(1-6)(GlcNAcbeta(1-2)Manalpha(1-3))(Xylbeta(1-4))Manbeta(1-4)GlcNAcbeta(1-4)GlcNAc-1-Asn + H2O -> Manalpha(1-6)(GlcNAcbeta(1-2)Manalpha(1-3))(Xylbeta(1-4))Manbeta(1-4)GlcNAcbeta(1-4)GlcNAc-1-Asn + alpha-D-mannose [Strasser 2006]; Manalpha(1-6)(Manalpha(1-3))Manalpha(1-6)(GlcNAcbeta(1-2)Manalpha(1-3))Manbeta(1-4)GlcNAcbeta(1-4)GlcNAc-1-Asn + H2O -> Manalpha(1-6)(GlcNAcbeta(1-2)Manalpha(1-3))Manbeta(1-4)GlcNAcbeta(1-4)GlcNAc-1-Asn + alpha-D-mannose (conversion by sequential removal of two alpha1,6-linked and alpha1,3-linked mannose residues from the alpha-1,6-branch of the substrate) [Strasser 2006]; Manalpha(1-6)(Manalpha(1-3))Manalpha(1-6)(GlcNAcbeta(1-2)Manalpha(1-3))Manbeta(1-4)GlcNAcbeta(1-4)GlcNAc-pyridylaminoside + H2O -> Manalpha(1-6)(GlcNAcbeta(1-2)Manalpha(1-3))Manbeta(1-4)GlcNAcbeta(1-4)GlcNAc-pyridylaminoside + alpha-D-mannose [Strasser 2006]; substrate specificity, overview [Strasser 2006]
Metals and ions in Arabidopsis thaliana: no effect on recombinant GMII through Ca2+, Co2+, Mn2+, Ni2+, and Zn2+ [Strasser 2006]; Zn2+ (the recombinant GMII contains zinc in a stoichiometric amount) [Strasser 2006]
Inhibitors (-) in Arabidopsis thaliana: Cu2+ (over 97% inhibition of the recombinant GMII at 1 mM) [Strasser 2006]; no inhibition of recombinant GMII by EDTA [Strasser 2006]; swainsonine (50% inhibition of recombinant GMII at 18 nM) [Strasser 2006]
Specific activity in Arabidopsis thaliana: 6.38 µmol/min/mg (purified recombinant GMII expressed in insect cells, substrate 4-nitrophenyl alpha-mannoside) [Strasser 2006]
Localisation in Arabidopsis thaliana: Golgi apparatus (Golgi alpha-mannosidase II, the enzyme has a transmembrane domain and a cytoplasmic tail sufficient for localisation of the enzyme to the Golgi complex, retention by lumenal sequences is not involved, retention mechanism) [Strasser 2006]; membrane (Golgi alpha-mannosidase II is a type II membrane protein) [Strasser 2006]
Post-translational modification in Arabidopsis thaliana: glycoprotein (recombinant secreted His-tagged soluble enzyme from culture medium of Spodoptera frugiperda Sf21 insect cells is N-glycosylated ans sensitive to PNGaseF) [Strasser 2006]
Variants in Arabidopsis thaliana: construction of two Golgi alpha-mannosidase II knockout mutant plants, lines Salk_052443 and Salk_141821, resulting in predominant presence of unprocessed N-glycans but revealing also that alternative routes for N-glycan processing exist in the plants, mutant substrate specificity analysis, overview [Strasser 2006]
Subunits in Arabidopsis thaliana: the enzyme has a transmembrane domain and a cytoplasmic tail sufficient for localisation of the enzyme to the Golgi complex, retention by lumenal sequences is not involved [Strasser 2006]
pH optimum in Arabidopsis thaliana: 5.8 (assay at) [Strasser 2006]
Temperature optimum in Arabidopsis thaliana: 37 °C (assay at) [Strasser 2006]
Cloning in Arabidopsis thaliana: GMII, DNA and amino acid sequence determination and analysis, expression of His-tagged functional Golgi alpha-mannosidase II as soluble protein, which is secreted to the culture medium, in Spodoptera frugiperda Sf21 insect cells using the baculovirus transfection system, transient expression of GFP-tagged enzyme in Nicotiana benthamiana plants shows localization of the recombinant enzyme to the Golgi and endoplasmic reticulum [Strasser 2006]
Purification in Arabidopsis thaliana: recombinant secreted His-tagged soluble enzyme from culture medium of Spodoptera frugiperda Sf21 insect cells by nickel affinity chromatography [Strasser 2006]
Names used in Arabidopsis thaliana: GmII [Strasser 2006]; Golgi alpha-mannosidase II [Strasser 2006]

Protein in Capra hircus: V9XY47 [Li 2015]
Substrates and products in Capra hircus: 4-nitrophenyl alpha-D-mannopyranoside + H2O -> 4-nitrophenol + D-mannopyranose [Li 2015]
Metals and ions in Capra hircus: Ca2+ (2 mM, about 1.2fold activation) [Li 2015]; Fe2+ (2 mM, about 1.7fold activation) [Li 2015]; Mn2+ (2 mM, about 1.2fold activation) [Li 2015]; Zn2+ (2 mM, about 1.2fold activation) [Li 2015]
Inhibitors (-) in Capra hircus: Co2+ (2 mM, strong inhibition) [Li 2015]; Cu2+ (2 mM, strong inhibition) [Li 2015]; EDTA (2 mM, strong inhibition) [Li 2015]
Function in Capra hircus: physiological function (key glycosyl hydrolase in the N-linked glycosylation pathway) [Li 2015]
Localisation in Capra hircus: Golgi apparatus [Li 2015]
Source tissue in Capra hircus: intestine (low expression) [Li 2015]; liver [Li 2015]; lung [Li 2015]; ovary [Li 2015]; spleen (GMII is the highest expressed gene in the spleen) [Li 2015]
Molecular weight in Capra hircus: 130500 Da (calculated from sequence) [Li 2015]
pH optimum in Capra hircus: 5.4 [Li 2015]
pH range in Capra hircus: 4.2-6.6 (pH 4.2: about 20% of maximal activity, pH 6.6: about 85% of maximal activity) [Li 2015]
Temperature optimum in Capra hircus: 42 °C [Li 2015]
Temperature range in Capra hircus: 30-55 °C (30°C: about 40% of maximal activity, 55°C: about 40% of maximal activity) [Li 2015]
pI in Capra hircus: 8.04 (calculated from sequence) [Li 2015]
Cloning in Capra hircus: expressed it in Pichia pastoris expression system [Li 2015]
Names used in Capra hircus: GmII [Li 2015]; Golgi alpha-mannosidase II [Li 2015]

Protein in Vigna radiata var. radiata: studied in [Forsee 1985]
Substrates and products in Vigna radiata var. radiata: Manalpha(1-6)(Manalpha(1-3))Manalpha(1-6)(Manalpha(1-3))Manbeta(1-4)GlcNAcbeta(1-4)GlcNAc + H2O -> (Man)4(GlcNAc)2 + (Man)3(GlcNAc)2 + D-mannose (i.e. Manalpha(1-2)Manalpha(1-2)Manalpha(1-3) (Manalpha(1-6))ManbetaGlcNAc-betaGlcNAc) [Forsee 1985]; no hydrolysis of alpha1,6-linkages [Forsee 1985]
Metals and ions in Vigna radiata var. radiata: Ca2+ (activation) [Forsee 1985]; Ca2+ (microsomal enzyme, activation) [Forsee 1985]
Inhibitors (-) in Vigna radiata var. radiata: 2-O-alpha-D-mannopyranosyl-alpha-D-mannopyranoside (in decreasing order of efficiency: alpha1,2, alpha 1,3 and alpha1,6-mannosylmannose) [Forsee 1985]; 3-O-alpha-D-mannopyranosyl-alpha-D-mannopyranoside (in decreasing order of efficiency: alpha1,2, alpha 1,3 and alpha1,6-mannosylmannose) [Forsee 1985]; 6-O-alpha-D-mannopyranosyl-alpha-D-mannopyranoside (in decreasing order of efficiency: alpha1,2, alpha 1,3 and alpha1,6-mannosylmannose) [Forsee 1985]; Cu2+ (strong) [Forsee 1985]; EDTA (Ca2+ restores) [Forsee 1985]; Mannosyl-mannose disaccharide (in decreasing order of efficiency: alpha1,2, alpha 1,3 and alpha1,6-mannosylmannose) [Forsee 1985]; Zn2+ (strong) [Forsee 1985]
Localisation in Vigna radiata var. radiata: cytosol (2 enzymes: a membrane-bound microsomal and a soluble cytoplasmic one) [Forsee 1985]; membrane (2 enzymes: a membrane-bound microsomal and a soluble cytoplasmic one) [Forsee 1985]; microsome (2 enzymes: a membrane-bound microsomal and a soluble cytoplasmic one) [Forsee 1985]
Source tissue in Vigna radiata var. radiata: hypocotyl [Forsee 1985]; seedling [Forsee 1985]
Molecular weight in Vigna radiata var. radiata: 39000 Da (cytosolic enzyme, gel filtration) [Forsee 1985]; 460000 Da (microsomal enzyme, gel filtration, presumably in a micelle or aggregate containing detergent, phospholipid or other protein) [Forsee 1985]
pH optimum in Vigna radiata var. radiata: 5.5-6 [Forsee 1985]
Temperature optimum in Vigna radiata var. radiata: 37 °C (assay at) [Forsee 1985]
Purification in Vigna radiata var. radiata: partial [Forsee 1985]
Names used in Vigna radiata var. radiata: not identical with aryl-alpha-mannosidase [Forsee 1985]

Protein in Bombyx mori: studied in [Altmann 1995]
Substrates and products in Bombyx mori: 4-nitrophenyl alpha-D-mannoside + H2O -> 4-nitrophenol + alpha-D-mannose [Altmann 1995]; not: (Man)5(GlcNAc)2 [Altmann 1995]; pyridylaminated D-Manalpha(1-6)(Manalpha(1-3))Manalpha(1-6)(GlcNAcbeta(1-2)Manalpha(1-3))Manbeta(1-4)GlcNAcbeta(1-4)GlcNAc + H2O -> pyridylaminated D-Manalpha(1-6)(GlcNAcbeta(1-2)Manalpha(1-3))Manbeta(1-4)GlcNAcbeta(1-4)GlcNAc + alpha-D-mannose (via the intermediate product GlcNAc(Man)4(GlcNAc)2, the alpha-1,6-linked mannosyl residue is removed first, then the 1,3-linked) [Altmann 1995]; pyridylaminated D-Manalpha(1-6)(Manalpha(1-3))Manalpha(1-6)(GlcNAcbeta(1-2)Manalpha(1-3))Manbeta(1-4)GlcNAcbeta(1-4)GlcNAc + H2O -> pyridylaminated D-Manalpha(1-6)(GlcNAcbeta(1-2)Manalpha(1-3))Manbeta(1-4)GlcNAcbeta(1-4)GlcNAc + alpha-D-mannose (dependent on the prior action of N-acetylglucosaminyl transferase I on (Man)5(GlcNAc)2) [Altmann 1995]
Metals and ions in Bombyx mori: no metal ion requirement [Altmann 1995]; not activated by Ca2+ [Altmann 1995]; not activated by Mg2+, Mn2+ [Altmann 1995]
Activators (+) in Bombyx mori: Triton X-100 (omission results in 40% decrease of activity) [Altmann 1995]
Inhibitors (-) in Bombyx mori: Cu2+ (20 mM, 90% inhibition) [Altmann 1995]; EDTA (20 mM, 20% inhibition) [Altmann 1995]; not inhibited by Ca2+; not inhibited by Mn2+, Mg2+ [Altmann 1995]; swainsonine (30 nM, 85% inhibition) [Altmann 1995]
Localisation in Bombyx mori: membrane (membrane-bound, predominantly in the microsomal pellet) [Altmann 1995]; microsome (predominantly, membrane-bound) [Altmann 1995]
pH optimum in Bombyx mori: 6-6.5 [Altmann 1995]
Temperature optimum in Bombyx mori: 37 °C (assay at) [Altmann 1995]

Protein in Canavalia ensiformis: studied in [Fiaux 2008]
Substrates and products in Canavalia ensiformis: 4-nitrophenyl-alpha-D-mannopyranoside + H2O -> 4-nitrophenol + alpha-D-mannopyranose (30 min, 37°C) [Fiaux 2008]
Inhibitors (-) in Canavalia ensiformis: (2S,3R,4S)-2-([[(1R)-2-hydroxy-1-phenylethyl]amino]methyl)pyrrolidine-3,4-diol [Fiaux 2008]; (3R,4R,5S)-3,4-dihydroxy-5-([[(1R)-2-hydroxy-1-phenylethyl]amino]methyl)-1-methylpyrrolidin-2-one (competitive inhibitor) [Fiaux 2008]; (3R,4R,5S)-3,4-dihydroxy-5-([[(1R)-2-hydroxy-1-phenylethyl]amino]methyl)pyrrolidin-2-one (competitve inhibitor) [Fiaux 2008]; swainsonine (competitve inhibitor) [Fiaux 2008]
Ki in Canavalia ensiformis: 0.000135 mM for (2S,3R,4S)-2-([[(1R)-2-hydroxy-1-phenylethyl]amino]methyl)pyrrolidine-3,4-diol [Fiaux 2008]; 0.000155 mM for swainsonine [Fiaux 2008]; 0.000206 mM for (3R,4R,5S)-3,4-dihydroxy-5-([[(1R)-2-hydroxy-1-phenylethyl]amino]methyl)-1-methylpyrrolidin-2-one [Fiaux 2008]; 0.004 mM for (3R,4R,5S)-3,4-dihydroxy-5-([[(1R)-2-hydroxy-1-phenylethyl]amino]methyl)pyrrolidin-2-one [Fiaux 2008]
Localisation in Canavalia ensiformis: Golgi apparatus [Fiaux 2008]
Temperature optimum in Canavalia ensiformis: 37 °C [Fiaux 2008]
Names used in Canavalia ensiformis: alpha-mannosidase II [Fiaux 2008]; jack bean alpha-mannosidase [Fiaux 2008]

Protein in Thermotoga maritima: studied in [Nakajima 2006]
Natural substrates and products in Thermotoga maritima: the exo-type cytosolic class II enzyme cleaves off alpha-1,2-, alpha-1,3-, and alpha-1,6-mannose residues [Nakajima 2006]
Metals and ions in Thermotoga maritima: Cd2+ (preferred divalent cation) [Nakajima 2006]; Co2+ (preferred divalent cation) [Nakajima 2006]
Specific activity in Thermotoga maritima: 4.2 µmol/min/mg (purified recombinant TM1851) [Nakajima 2006]
Localisation in Thermotoga maritima: cytosol [Nakajima 2006]
Crystal structure in Thermotoga maritima: purified recombinant TM1851, sitting drop vapour diffusion method, optimal conditions: 0.001 ml of protein solution containing 5.3 mg/ml protein in 5 mM sodium phosphate and 150 mM NaCl, pH 6.8, mixed with an equal volume of reservoir solution containing 4% w/v PEG 6000, 50 mM sodium phosphate, pH 6.0, and 0.5 M NaCl, 1 day at 25°C, X-ray diffraction structure determination and preliminary analysis at 2.9 A resolution [Nakajima 2006]
Cloning in Thermotoga maritima: TM1851, expression in Escherichia coli [Nakajima 2006]
Purification in Thermotoga maritima: recombinant TM1851 from Escherichia coli by ion exchange and hydroxyapatite chromatography, and gel filtration [Nakajima 2006]
Names used in Thermotoga maritima: class II alpha-mannosidase [Nakajima 2006]; the enzyme belongs to the glycoside hydrolase family 38 [Nakajima 2006]; TM1851 [Nakajima 2006]

References:
[Forsee 1985] Forsee, W.T. Characterization of microsomal and cytosolic alpha-1,2-mannosidases from mung bean hypocotyls (1985), Arch. Biochem. Biophys., 242, 48-57.
[Forsee 1989] Forsee, W.T.; Palmer, C.F.; Schutzbach, J.S. Purification and characterization of an alpha-1,2-mannosidase involved in processing asparagine-linked oligosaccharides (1989), J. Biol. Chem., 264, 3869-3876.
[Moremen 1985] Moremen, K.W.; Touster, O. Biosynthesis and modification of Golgi mannosidase II in HeLa and 3T3 cells (1985), J. Biol. Chem., 260, 6654-6662.
[Moremen 1991b] Moremen, K.W.; Robbins, P.W. Isolation, characterization, and expression of cDNAs encoding murine alpha-mannosidase II, a Golgi enzyme that controls conversion of high mannose to complex N-glycans (1991), J. Cell Biol., 115, 1521-1534.
[Foster 1995] Foster, J.M.; Yudkin, B.; Lockyer, A.E.; Roberts, D.B. Cloning and sequence analysis of GmII, a Drosophila melanogaster homologue of the cDNA encoding murine Golgi alpha-mannosidase II (1995), Gene, 154, 183-186.
[Altmann 1995] Altmann, F.; März, L. Processing of asparagine-linked oligosaccharides in insect cells: evidence for alpha-mannosidase II (1995), Glycoconj. J., 12, 150-155.
[Moremen 2002] Moremen, K.W. Golgi alpha-mannosidase II deficiency in vertebrate systems: implications for asparagine-linked oligosaccharide processing in mammals (2002), Biochim. Biophys. Acta, 1573, 225-235.
[Nakajima 2006] Nakajima, M.; Fushinobu, S.; Imamura, H.; Shoun, H.; Wakagi, T. Crystallization and preliminary X-ray analysis of cytosolic alpha-mannosidase from Thermotoga maritima (2006), Acta Crystallogr. Sect. F, 62, 104-105.
[Woo 2004] Woo, K.K.; Miyazaki, M.; Hara, S.; Kimura, M.; Kimura, Y. Purification and characterization of a co(II)-sensitive alpha-mannosidase from Ginkgo biloba seeds (2004), Biosci. Biotechnol. Biochem., 68, 2547-2556.
[Woo 2005] Woo, K.K.; Kimura, Y. Regulation of substrate specificity of plant alpha-mannosidase by cobalt ion: in vitro hydrolysis of high-mannose type N-glycans by Co2+-activated Ginkgo alpha-mannosidase (2005), Biosci. Biotechnol. Biochem., 69, 1111-1119.
[Strasser 2006] Strasser, R.; Schoberer, J.; Jin, C.; Gloessl, J.; Mach, L.; Steinkellner, H. Molecular cloning and characterization of Arabidopsis thaliana Golgi alpha-mannosidase II, a key enzyme in the formation of complex N-glycans in plants (2006), Plant J., 45, 789-803.
[Akama 2006a] Akama, T.O.; Fukuda, M.N. N-Glycan structure analysis using lectins and an alpha-mannosidase activity assay (2006), Methods Enzymol., 416, 304-314.
[Akama 2006b] Akama, T.O.; Nakagawa, H.; Wong, N.K.; Sutton-Smith, M.; Dell, A.; Morris, H.R.; Nakayama, J.; Nishimura, S.; Pai, A.; Moremen, K.W.; Marth, J.D.; Fukuda, M.N. Essential and mutually compensatory roles of {alpha}-mannosidase II and {alpha}-mannosidase IIx in N-glycan processing in vivo in mice (2006), Proc. Natl. Acad. Sci. USA, 103, 8983-8988.
[Fiaux 2008] Fiaux, H.; Kuntz, D.A.; Hoffman, D.; Janzer, R.C.; Gerber-Lemaire, S.; Rose, D.R.; Juillerat-Jeanneret, L. Functionalized pyrrolidine inhibitors of human type II alpha-mannosidases as anti-cancer agents: optimizing the fit to the active site (2008), Bioorg. Med. Chem., 16, 7337-7346.
[Suits 2010] Suits, M.D.; Zhu, Y.; Taylor, E.J.; Walton, J.; Zechel, D.L.; Gilbert, H.J.; Davies, G.J. Structure and kinetic investigation of Streptococcus pyogenes family GH38 alpha-mannosidase (2010), PLoS ONE, 5, e9006.
[Li 2015] Li, J.; Zhang, J.; Lai, B.; Zhao, Y.; Li, Q. Cloning, expression, and characterization of Capra hircus Golgi alpha-mannosidase II (2015), Appl. Biochem. Biotechnol., 177, 1241-1251 .
[Suzuki 2018] Suzuki, K.; Yamada, T.; Yamazaki, K.; Hirota, M.; Ishihara, N.; Sakamoto, M.; Takahashi, D.; Iijima, H.; Hase, K. Intestinal epithelial cell-specific deletion of alpha-mannosidase II ameliorates experimental colitis (2018), Cell Struct. Funct., 43, 25-39 .